EC SPONTANEOUS (BRENDA)
MetaCyc pathways: (R)-camphor degradation; (S)-camphor degradation; (Z)-phenylmethanethial S-oxide biosynthesis; 1,8-cineole degradation; 3,5-dichlorocatechol degradation; 3-methylbutanol biosynthesis (engineered); 4-chlorocatechol degradation; 4-hydroxycoumarin and dicoumarol biosynthesis; 4-hydroxyindole-3-carbonyl nitrile biosynthesis; 5-hydroxymethylfurfural degradation; D-arginine degradation; D-serine degradation; L-ascorbate biosynthesis IV (animals, D-glucuronate pathway); L-citrulline degradation; L-cysteine degradation I; L-cysteine degradation II; L-dopa and L-dopachrome biosynthesis; L-histidine degradation VI; L-isoleucine biosynthesis I (from threonine); L-leucine biosynthesis; L-lysine biosynthesis III; L-lysine degradation II (L-pipecolate pathway); L-lysine degradation IX; L-lysine degradation V; L-lysine degradation VI; L-lysine degradation VII; L-lysine degradation VIII; L-methionine biosynthesis II; L-methionine degradation II; L-proline biosynthesis IV; L-serine degradation; L-threonine degradation I; L-threonine degradation III (to methylglyoxal); L-tryptophan degradation II (via pyruvate); L-tryptophan degradation XI (mammalian, via kynurenine); N-hydroxy-L-pipecolate biosynthesis; NAD biosynthesis from 2-amino-3-carboxymuconate semialdehyde; NADH repair (eukaryotes); NADH repair (prokaryotes); abietic acid biosynthesis; actinorhodin biosynthesis; ajmaline and sarpagine biosynthesis; allantoin degradation IV (anaerobic); alliin metabolism; amaranthin biosynthesis; aminopropanol phosphate biosynthesis II; androstenedione degradation I (aerobic); arachidonate metabolites biosynthesis; ascorbate glutathione cycle; ascorbate recycling (cytosolic); aurachin A, B, C and D biosynthesis; betacyanin biosynthesis; betalamic acid biosynthesis; betaxanthin biosynthesis; betaxanthin biosynthesis (via dopamine); betaxanthin biosynthesis (via dopaxanthin); camalexin biosynthesis; camptothecin biosynthesis; cannabinoid biosynthesis; carnosate bioynthesis; chlorophyll a degradation I; chlorophyll a degradation II; chlorophyll b2 biosynthesis; chlorophyll cycle; colibactin biosynthesis; costunolide biosynthesis; coumarins biosynthesis (engineered); cyanate degradation; cyanuric acid degradation I; cyanuric acid degradation II; dTDP-alpha-D-forosamine biosynthesis; dTDP-alpha-D-olivose, dTDP-alpha-D-oliose and dTDP-alpha-D-mycarose biosynthesis; dTDP-beta-L-4-epi-vancosamine biosynthesis; dTDP-beta-L-digitoxose biosynthesis; dTDP-beta-L-megosamine biosynthesis; dTDP-beta-L-olivose biosynthesis; drosopterin and aurodrosopterin biosynthesis; ergotamine biosynthesis; ergothioneine biosynthesis I (bacteria); ergothioneine biosynthesis II (fungi); ethene biosynthesis III (microbes); ethiin metabolism; eumelanin biosynthesis; felinine and 3-methyl-3-sulfanylbutan-1-ol biosynthesis; flaviolin dimer and mompain biosynthesis; formaldehyde assimilation I (serine pathway); formaldehyde oxidation III (mycothiol-dependent); formaldehyde oxidation VII (THF pathway); fructosyllysine and glucosyllysine metabolism; fumigaclavine biosynthesis; fumiquinazoline D biosynthesis; gallate biosynthesis; gamma-hexachlorocyclohexane degradation; glucosinolate biosynthesis from phenylalanine; glucosinolate biosynthesis from tryptophan; glutathione-mediated detoxification I; glycine betaine degradation I; glycine betaine degradation III; heme a biosynthesis; homofuraneol biosynthesis; hypoglycin biosynthesis; indican biosynthesis; indigo biosynthesis; indole-3-acetate biosynthesis II; jadomycin biosynthesis; limonene degradation I (D-limonene); limonene degradation II (L-limonene); linamarin biosynthesis; lotaustralin biosynthesis; lovastatin biosynthesis; melatonin degradation III; methiin metabolism; mycofactocin biosynthesis; nicotine degradation I (pyridine pathway); nicotine degradation II (pyrrolidine pathway); nicotine degradation III (VPP pathway); noscapine biosynthesis; orthanilate degradation; phenazine-1-carboxylate biosynthesis; pheomelanin biosynthesis; propanethial S-oxide biosynthesis; prunasin and amygdalin biosynthesis; purine nucleobases degradation II (anaerobic); pyruvate fermentation to (R)-acetoin I; pyruvate fermentation to (S)-acetoin; rifamycin B biosynthesis; sanguinarine and macarpine biosynthesis; scopoletin biosynthesis; selenate reduction; seleno-amino acid detoxification and volatilization III; shinorine biosynthesis; strychnine biosynthesis; sulfide oxidation III (to sulfite); sulfide oxidation IV (mitochondria); sulfur oxidation I (aerobic); superpathway of sulfide oxidation (Acidithiobacillus ferrooxidans); tabtoxinine-beta-lactam biosynthesis; umbelliferone biosynthesis; uracil degradation III; urea degradation I; vindoline, vindorosine and vinblastine biosynthesis; violacein biosynthesis
KEGG pathways: Aminobenzoate degradation; Arachidonic acid metabolism; Arginine and proline metabolism; Ascorbate and aldarate metabolism; Betalain biosynthesis; Biosynthesis of secondary metabolites; Biosynthesis of type II polyketide products; Chloroalkane and chloroalkene degradation; Chlorocyclohexane and chlorobenzene degradation; Cysteine and methionine metabolism; Drug metabolism - cytochrome P450; Drug metabolism - other enzymes; Glutathione metabolism; Glycine, serine and threonine metabolism; Glyoxylate and dicarboxylate metabolism; Histidine metabolism; Indole alkaloid biosynthesis; Isoquinoline alkaloid biosynthesis; Limonene and pinene degradation; Lysine biosynthesis; Lysine degradation; Metabolism of xenobiotics by cytochrome P450; Microbial metabolism in diverse environments; Monoterpenoid biosynthesis; Nicotinate and nicotinamide metabolism; Nitrogen metabolism; Nitrotoluene degradation; Polycyclic aromatic hydrocarbon degradation; Porphyrin metabolism; Retinol metabolism; Selenocompound metabolism; Steroid biosynthesis; Steroid hormone biosynthesis; Tropane, piperidine and pyridine alkaloid biosynthesis; Tryptophan metabolism; Tyrosine metabolism; Ubiquinone and other terpenoid-quinone biosynthesis; Valine, leucine and isoleucine biosynthesis; alpha-Linolenic acid metabolism
BRENDA pathways: androgen and estrogen metabolism; camphor degradation; chlorophyll metabolism; cyanate degradation; cysteine metabolism; histidine metabolism; leucine metabolism; lysine metabolism; proline metabolism; sesquiterpene lactone biosynthesis; tryptophan metabolism; violacein biosynthesis